OptFlux repository model iCY1106: Biosynthesis of other secondary metabolites:Indole alkaloid biosynthesis
Organism: an organism that the file does not name
1 reaction and 1 gene.

reaction | equation | compartment | EC | gene rule | PMID
MAL0854: polyneuridine-aldehyde esterase | H2O + polyneuridine aldehyde ⇌ CO2 + methanol + 16-epivellosimine | mitochondrion | 3.1.1.78 | MA-014-1 | -